A drug

[Properties]
* Formula: C8H11NO2
* Exact mass: 153.0790
* Mol weight: 153.18

[Efficacy]
* Cardiotonic, Dopamine receptor agonist

[Pathways of the targets]
* Calcium signaling pathway (hsa04020)
* Neuroactive ligand-receptor interaction (hsa04080)
* Dopaminergic synapse (hsa04728)

[Metabolism]
* Enzyme: MAOB, COMT
* Transporter: SLC22A2

[Class]
* Cardiovascular agent
* DG01703  Cardiotonic
* DG01699  Catecholamine cardiotonic
* Neuropsychiatric agent
* DG01472  Dopamine agonist
* Metabolizing enzyme substrate
* DG01592  COMT substrate
* DG02917  MAO substrate
* DG03179  MAOB substrate
* Transporter substrate
* DG02854  SLC22A2 substrate

This drug is Dopamine (INN).
KEGG drug D07870
Also called: Medopa (TN)

[Classification]
* Anatomical Therapeutic Chemical (ATC) classification > C CARDIOVASCULAR SYSTEM > C01 CARDIAC THERAPY > C01C CARDIAC STIMULANTS EXCL. CARDIAC GLYCOSIDES > C01CA Adrenergic and dopaminergic agents > C01CA04 Dopamine
* Drug groups > Cardiovascular agent > DG01703  Cardiotonic > DG01699  Catecholamine cardiotonic > DG00213  Dopamine
* Drug groups > Neuropsychiatric agent > DG01472  Dopamine agonist > DG00213  Dopamine
* Drug groups > Metabolizing enzyme substrate > DG01592  COMT substrate > DG00213  Dopamine
* Drug groups > Metabolizing enzyme substrate > DG02917  MAO substrate > DG03179  MAOB substrate > DG00213  Dopamine
* Drug groups > Transporter substrate > DG02854  SLC22A2 substrate > DG00213  Dopamine
* Target-based classification of drugs > G Protein-coupled receptors > Rhodopsin family > Dopamine > DRD
* Drug metabolizing enzymes and transporters [br08309.html] > Drug metabolizing enzymes
* Drug metabolizing enzymes and transporters [br08309.html] > Drug transporters
* Prodrugs [br08324.html]

[Comment]
* Catecholamine derivative
* Precursor of Norepinephrine
* Neurotransmitter
* Same as: C03758
* ATC code: C01CA04
* Chemical structure group: DG00213
* Product (DG00213): D00633<JP/US>

[Cross-references]
* CAS: 51-61-6
* PubChem: 96024566
* PDB-CCD: LDP[PDBj]
* LigandBox: D07870
* NIKKAJI: J4.120C
